Curated chemical-gene interactions, Comparative Toxicogenomics Database
Organism: Danio rerio

Interactions in context:
- the compound binds to and results in decreased activity of HRH3 protein (PMID 10899947)
- the compound inhibits the reaction [alpha-methylhistamine binds to HRH3 protein] (PMID 10899947)
- the compound inhibits the reaction [Guanosine 5'-O-(3-Thiotriphosphate) binds to HRH3 protein] (PMID 10899947)

Compound: clobenpropit (MeSH C086108)
